One subsystem of Larocque2014 - Metabolic reconstruction of Clostridium difficile pathogenic strain 630 (iMLTC806cdf) (BioModels MODEL1409240004), a genome-scale metabolic model of Clostridioides difficile 630: 12 reactions.

- H2O + oxidized thioredoxin + acetylphosphate + trimethylamine <-> phosphate + reduced thioredoxin + glycine betaine in the cytosol. betaine reductase (EC 1.21.4.4), no gene assigned.
- 2-oxoglutarate + D-alanine <-> pyruvate + D-glutamate in the cytosol. D-Alanine:2-oxoglutarate aminotransferase (EC 2.6.1.21), no gene assigned.
- 2-oxoglutarate + L-isoleucine -> L-glutamate + (S)-3-methyl-2-oxopentanoate in the cytosol. isoleucine dehydrogenase (EC 1.4.1.9), no gene assigned.
- coenzyme A + NAD+ + (S)-3-methyl-2-oxopentanoate -> CO2 + NADH + H+ + 2-methylbutanoyl-CoA in the cytosol. (S)-3-methyl-2-oxopentanoate:NAD+ 2-oxidoreductase (CoA-methylbutanoylating) (EC 1.2.1.25), no gene assigned.
- phosphate + 2-methylbutanoyl-CoA -> coenzyme A + 2-methylbutanoyl-phosphate in the cytosol. 2-methylbutanoyl CoA transferase, no gene assigned.
- ADP + 2-methylbutanoyl-phosphate -> ATP + 2-Methylbutyric acid in the cytosol. 2-methylbutanoyl phosphate transferase, no gene assigned.
- coenzyme A + NAD+ + 4-methyl-2-oxopentanoate -> isovaleryl-CoA + CO2 + NADH + H+ in the cytosol. 4-methyl-2-oxopentanoate:NAD+ oxidoreductase (CoA-mehtylpropanoylating) (EC 1.2.1.25), no gene assigned.
- isovaleryl-CoA + phosphate -> coenzyme A + isopentanoylphosphate in the cytosol. phosphate isopentyltransferase (EC 2.3.1.19), no gene assigned.
- isopentanoylphosphate + ADP <-> ATP + Isovalerate in the cytosol. isopentanoylphosphate phosphotransferase (EC 2.7.2.14), no gene assigned.
- coenzyme A + 2-oxoisovalerate + oxidized ferredoxin <-> CO2 + reduced ferredoxin + isobutanoyl-CoA in the cytosol. 3-methyl-2-oxobutanoate dehydrogenase (ferredoxin) (EC 1.2.7.7), no gene assigned.
- phosphate + isobutanoyl-CoA -> coenzyme A + isobutanoylphosphate in the cytosol. phosphate isobutanoyltransferase (EC 2.3.1.19), no gene assigned.
- ADP + isobutanoylphosphate -> ATP + isobutyric acid in the cytosol. Isobutyric acid phosphotransferase, no gene assigned.

Subsystem: Stickland reaction